iSSON_1240: Inorganic Ion Transport and Metabolism
Organism: Shigella sonnei Ss046
117 reactions and 79 genes.

- Silver [cytosol] + H+ [extracellular space] → Silver [extracellular space] + H+ [cytosol]. Silver transport out via proton antiport, encoded by ylcB [SSON_0523] and ylcC [SSON_0524] and ylcD [SSON_0525] and ybdE [SSON_0526].
- 2 Aerobactin + Flavin adenine dinucleotide reduced → 2 Aerobactin minus Fe3 + Flavin adenine dinucleotide oxidized + 2 Fe2+ + 2 H+ in the cytosol. Aerobactin reductase, no gene assigned.
- Aerobactin minus Fe3 [cytosol] + H+ [periplasm] → Aerobactin minus Fe3 [periplasm] + H+ [cytosol]. Aerobactin secretion (to periplasm), no gene assigned.
- Fe2+ [cytosol] + H+ [periplasm] → Fe2+ [periplasm] + H+ [cytosol]. Iron (Fe+2) transport out via proton antiport (periplasm), encoded by yiiP [SSON_4084].
- ATP [cytosol] + Fe2+ [periplasm] + H2O [cytosol] → ADP [cytosol] + Fe2+ [cytosol] + H+ [cytosol] + Phosphate [cytosol]. Iron (II) transport via ABC system (periplasm), encoded by feoB [SSON_3540].
- Fe2+ [periplasm] + H+ [periplasm] → Fe2+ [cytosol] + H+ [cytosol]. Iron (II) transport in via proton symport (periplasm), encoded by SSON_2484.
- Fe2+ [periplasm] → Fe2+ [cytosol]. Iron (+2) transport in via permease (no H+), encoded by ygiE [SSON_3177].
- 4 Fe2+ + 4 H+ + O2 → 4 Iron (Fe3+) + 2 H2O in the periplasm. Ferroxidase (EC 1.16.3.1), encoded by yacK [SSON_0131].
- ATP [cytosol] + Iron (Fe3+) [periplasm] + H2O [cytosol] → ADP [cytosol] + Iron (Fe3+) [cytosol] + H+ [cytosol] + Phosphate [cytosol]. Iron (III) transport via ABC system (periplasm to cytoplasm) (EC 3.6.3.30), no gene assigned.
- 2 Aerobactin + Reduced FMN → 2 Aerobactin minus Fe3 + 2 Fe2+ + FMN + 2 H+ in the cytosol. Aerobactin reductase, no gene assigned.
- 2 Aerobactin + Reduced riboflavin → 2 Aerobactin minus Fe3 + 2 Fe2+ + 2 H+ + Riboflavin in the cytosol. Aerobactin reductase, no gene assigned.
- Aerobactin minus Fe3 + Iron (Fe3+) → Aerobactin in the extracellular space. Aerobactin Fe-loading reaction (spontaneous), spontaneous (no gene).
- Calcium [cytosol] + H+ [periplasm] → Calcium [periplasm] + H+ [cytosol]. Calcium (Ca+2) transport out via proton antiport (periplasm), encoded by chaA [SSON_1961].
- Calcium [cytosol] + Sodium [periplasm] ⇌ Calcium [periplasm] + Sodium [cytosol]. Calcium / sodium antiporter (1:1), encoded by yrbG [SSON_3344].
- 2 Chloride [periplasm] + H+ [cytosol] → 2 Chloride [cytosol] + H+ [periplasm]. Chloride transport out via proton antiport (2:1) (periplasm), encoded by yadQ [SSON_0167] or SSON_1572.
- 2 Coprogen + Flavin adenine dinucleotide reduced → 2 Coprogen unloaded (no Fe(III)) + Flavin adenine dinucleotide oxidized + 2 Fe2+ + 2 H+ in the cytosol. Coprogen(Fe(III)) reductase, no gene assigned.
- Coprogen unloaded (no Fe(III)) [cytosol] + H+ [periplasm] → Coprogen unloaded (no Fe(III)) [periplasm] + H+ [cytosol]. Coprogen unloaded secretion, no gene assigned.
- Coprogen unloaded (no Fe(III)) [periplasm] + H+ [periplasm] → Coprogen unloaded (no Fe(III)) [extracellular space] + H+ [cytosol]. Coprogen unloaded secretion (extracellular), no gene assigned.
- Coprogen unloaded (no Fe(III)) + Iron (Fe3+) → Coprogen in the extracellular space. Coprogen Fe-loading reaction (spontaneaous), spontaneous (no gene).
- 2 Coprogen + Reduced FMN → 2 Coprogen unloaded (no Fe(III)) + 2 Fe2+ + FMN + 2 H+ in the cytosol. Coprogen(Fe(III)) reductase, no gene assigned.
- 2 Coprogen + Reduced riboflavin → 2 Coprogen unloaded (no Fe(III)) + 2 Fe2+ + 2 H+ + Riboflavin in the cytosol. Coprogen(Fe(III)) reductase, no gene assigned.
- ATP [cytosol] + Cu+ [cytosol] + H2O [cytosol] → ADP [cytosol] + Cu+ [periplasm] + H+ [cytosol] + Phosphate [cytosol]. Copper (Cu +1) ABC transporter (periplasm) (EC 3.6.3.54), encoded by ybaR [SSON_0473].
- 4 Cu+ + 4 H+ + O2 → 4 Copper + 2 H2O in the periplasm. Cuprous Oxidase (Cu+1) (EC 1.16.3), encoded by yacK [SSON_0131].
- Copper [periplasm] → Copper [cytosol]. Copper transport in via permease (no H+), encoded by ygiE [SSON_3177].
- ATP [cytosol] + Copper [cytosol] + H2O [cytosol] → ADP [cytosol] + Copper [periplasm] + H+ [cytosol] + Phosphate [cytosol]. Copper (Cu+2) ABC transporter (periplasm) (EC 3.6.3.4), encoded by zntA [SSON_3707].
- Hydrogen cyanide + Thiosulfate → H+ + Sulfite + Thiocyanate in the periplasm. Cyanide sulfurtransferase (periplasmic) (EC 2.8.1.1), encoded by pspE [SSON_1832].
- Reduced FMN + Isethionic acid + O2 → FMN + Glycolaldehyde + H2O + H+ + Sulfite in the cytosol. FMNH2-dependent monooxygenase (EC 1.14.14.5), encoded by ssuD.
- Reduced FMN + Methanesulfonate + O2 → Formaldehyde + FMN + H2O + H+ + Sulfite in the cytosol. FMNH2-dependent monooxygenase (methanesulfonate) (EC 1.14.14.34, 1.14.14.5), encoded by ssuD.
- Ethanesulfonate + Reduced FMN + O2 → Acetaldehyde + FMN + H2O + H+ + Sulfite in the cytosol. FMNH2-dependent monooxygenase (ethanesulfonate), encoded by ssuD.
- Butanesulfonate + Reduced FMN + O2 → Butanal + FMN + H2O + H+ + Sulfite in the cytosol. FMNH2-dependent monooxygenase (butanesulfonate) (EC 1.14.14.5), encoded by ssuD.
- Reduced FMN + O2 + Sulfoacetate → FMN + Glyoxylate + H2O + H+ + Sulfite in the cytosol. FMNH2-dependent monooxygenase (sulfoacetate), encoded by ssuD.
- ATP [cytosol] + Ferric 2,3-dihydroxybenzoylserine [periplasm] + H2O [cytosol] → ADP [cytosol] + Ferric 2,3-dihydroxybenzoylserine [cytosol] + H+ [cytosol] + Phosphate [cytosol]. Ferric 2,3-dihydroxybenzoylserine transport via ABC system (periplasm), encoded by fepB [SSON_0543] and fepC [SSON_0539] and fepD [SSON_0541] and fepG [SSON_0540].
- Ferric 2,3-dihydroxybenzoylserine → 2,3-dihydroxybenzoylserine + Iron (Fe3+) in the cytosol. Release of Fe(III) from ferric 2,3-dihydroxybenzoylserine, no gene assigned.
- ATP [cytosol] + Fe(III)dicitrate [periplasm] + H2O [cytosol] → ADP [cytosol] + 2 Citrate [cytosol] + Iron (Fe3+) [cytosol] + H+ [cytosol] + Phosphate [cytosol]. Iron transport from ferric-dicitrate via ABC system (periplasm), encoded by fecB [SSON_4462] and fecC [SSON_4461] and fecD [SSON_4460] and fecE [SSON_4459].
- ATP [cytosol] + Fe(III)hydroxamate [periplasm] + H2O [cytosol] → ADP [cytosol] + Fe(III)hydroxamate [cytosol] + H+ [cytosol] + Phosphate [cytosol]. Ferric-dicitrate transport via ABC system (periplasm), encoded by fhuB [SSON_0165] and fhuC [SSON_0163] and fhuD [SSON_0164].
- Flavin adenine dinucleotide reduced + 2 Fe(III)hydroxamate → Flavin adenine dinucleotide oxidized + 2 Fe2+ + 2 Fe(III)hydoxamate, unloaded + 2 H+ in the cytosol. Fe(III)hydroxamate reductase, no gene assigned.
- Fe(III)hydoxamate, unloaded [cytosol] + H+ [periplasm] → Fe(III)hydoxamate, unloaded [periplasm] + H+ [cytosol]. Fe(III)hydroxamate unloaded secretion, no gene assigned.
- Fe(III)hydoxamate, unloaded [periplasm] + H+ [periplasm] → Fe(III)hydoxamate, unloaded [extracellular space] + H+ [cytosol]. Fe(III)hydroxamate unloaded secretion (extracellular), no gene assigned.
- Iron (Fe3+) + Fe(III)hydoxamate, unloaded → Fe(III)hydroxamate in the extracellular space. Fe(III) hydroxamate Fe-loading reaction (spontaneaous), spontaneous (no gene).
- 2 Fe(III)hydroxamate + Reduced FMN → 2 Fe2+ + 2 Fe(III)hydoxamate, unloaded + FMN + 2 H+ in the cytosol. Fe(III)hydroxamate reductase, no gene assigned.
- 2 Fe(III)hydroxamate + Reduced riboflavin → 2 Fe2+ + 2 Fe(III)hydoxamate, unloaded + 2 H+ + Riboflavin in the cytosol. Fe(III)hydroxamate reductase, no gene assigned.
- ATP [cytosol] + Ferrichrome [periplasm] + H2O [cytosol] → ADP [cytosol] + Ferrichrome [cytosol] + H+ [cytosol] + Phosphate [cytosol]. Ferrichrome transport via ABC system (periplasm) (EC 3.6.3.34), encoded by fhuB [SSON_0165] and fhuC [SSON_0163] and fhuD [SSON_0164].
- Flavin adenine dinucleotide reduced + 2 Ferrichrome → Flavin adenine dinucleotide oxidized + 2 Fe2+ + 2 Ferrichrome minus Fe(III) + 2 H+ in the cytosol. Ferrichrome reductase, no gene assigned.
- Ferrichrome minus Fe(III) [cytosol] + H+ [periplasm] → Ferrichrome minus Fe(III) [periplasm] + H+ [cytosol]. Ferrichrome (minus Fe) secretion (to periplasm), no gene assigned.
- Ferrichrome minus Fe(III) [periplasm] + H+ [periplasm] → Ferrichrome minus Fe(III) [extracellular space] + H+ [cytosol]. Ferrichrome (minus Fe) secretion (to extracellular), no gene assigned.
- Iron (Fe3+) + Ferrichrome minus Fe(III) → Ferrichrome in the extracellular space. Ferrichrome Fe(III)-loading reaction (spontaneous), spontaneous (no gene).
- 2 Ferrichrome + Reduced FMN → 2 Fe2+ + 2 Ferrichrome minus Fe(III) + FMN + 2 H+ in the cytosol. Ferrichrome reductase, no gene assigned.
- 2 Ferrichrome + Reduced riboflavin → 2 Fe2+ + 2 Ferrichrome minus Fe(III) + 2 H+ + Riboflavin in the cytosol. Ferrichrome reductase, no gene assigned.
- ATP [cytosol] + Fe-enterobactin [periplasm] + H2O [cytosol] → ADP [cytosol] + Fe-enterobactin [cytosol] + H+ [cytosol] + Phosphate [cytosol]. Fe-enterobactin transport via ABC system (periplasm) (EC 3.6.3.34), encoded by fepB [SSON_0543] and fepC [SSON_0539] and fepD [SSON_0541] and fepG [SSON_0540].
- Fe-enterobactin + 3 H2O → 3 2,3-dihydroxybenzoylserine + Iron (Fe3+) + 3 H+ in the cytosol. Enterochelin Esterase (Fe containing), encoded by fes [SSON_0535].
- Flavin adenine dinucleotide reduced + 2 Fe-enterobactin → 2 Enterochelin + Flavin adenine dinucleotide oxidized + 2 Fe2+ + 2 H+ in the cytosol. Fe-enterobactin reduction (Fe(III)-unloading), no gene assigned.
- Enterochelin + 3 H2O → 3 2,3-dihydroxybenzoylserine + 3 H+ in the cytosol. Enterochelin Esterase (EC 3.1.1), encoded by fes [SSON_0535].
- Enterochelin + H2O → 2-3-dihydroxybenzoylserine trimer in the cytosol. Enterobactin hydrolase, encoded by fes [SSON_0535].
- 2 Fe-enterobactin + Reduced FMN → 2 Enterochelin + 2 Fe2+ + FMN + 2 H+ in the cytosol. Fe-enterobactin reduction (Fe(III)-unloading), no gene assigned.
- 2 Fe-enterobactin + Reduced riboflavin → 2 Enterochelin + 2 Fe2+ + 2 H+ + Riboflavin in the cytosol. Fe-enterobactin reduction (Fe(III)-unloading), no gene assigned.
- Enterochelin [periplasm] + H+ [periplasm] → Enterochelin [extracellular space] + H+ [cytosol]. Enterochelin transport (secretion periplasm), encoded by tolC [SSON_3173].
- Enterochelin + Iron (Fe3+) → Fe-enterobactin in the extracellular space. Enterobactin Fe(III) binding (spontaneous), spontaneous (no gene).
- ATP [cytosol] + Generic ferrioxamine-Fe-III [periplasm] + H2O [cytosol] → ADP [cytosol] + Generic ferrioxamine-Fe-III [cytosol] + H+ [cytosol] + Phosphate [cytosol]. Ferroxamine transport via ABC system (periplasm), encoded by fhuB [SSON_0165] and fhuC [SSON_0163] and fhuD [SSON_0164].
- Flavin adenine dinucleotide reduced + 2 Generic ferrioxamine-Fe-III → Flavin adenine dinucleotide oxidized + 2 Fe2+ + 2 Ferroxamine minus Fe(3) + 2 H+ in the cytosol. Ferroxamine reductase, encoded by fhuF [SSON_4514].
- Ferroxamine minus Fe(3) [cytosol] + H+ [periplasm] → Ferroxamine minus Fe(3) [periplasm] + H+ [cytosol]. Ferroxamine (minus Fe3) secretion (to periplasm), no gene assigned.
- Ferroxamine minus Fe(3) [periplasm] + H+ [periplasm] → Ferroxamine minus Fe(3) [extracellular space] + H+ [cytosol]. Ferroxamine (minus Fe3) secretion (to extracellular), no gene assigned.
- Iron (Fe3+) + Ferroxamine minus Fe(3) → Generic ferrioxamine-Fe-III in the extracellular space. Ferroxamine Fe3-loading reaction (spontaneous), spontaneous (no gene).
- 2 Generic ferrioxamine-Fe-III + Reduced FMN → 2 Fe2+ + 2 Ferroxamine minus Fe(3) + FMN + 2 H+ in the cytosol. Ferroxamine reductase, encoded by fhuF [SSON_4514].
- 2 Generic ferrioxamine-Fe-III + Reduced riboflavin → 2 Fe2+ + 2 Ferroxamine minus Fe(3) + 2 H+ + Riboflavin in the cytosol. Ferroxamine reductase, encoded by fhuF [SSON_4514].
- Hydrogen sulfide + 2 O2 → 2 H+ + Sulfate in the cytosol. Hydrogen sulfide oxidation, no gene assigned.
- ATP [cytosol] + H2O [cytosol] + Mercury charged 2 [cytosol] → ADP [cytosol] + H+ [cytosol] + Mercury charged 2 [periplasm] + Phosphate [cytosol]. Mercury (Hg+2) ABC transporter (periplasm), encoded by zntA [SSON_3707].
- H+ [periplasm] + Mercury charged 2 [cytosol] → H+ [cytosol] + Mercury charged 2 [periplasm]. Mercury (Hg+2) transport out via proton antiport (periplasm), encoded by yiiP [SSON_4084].
- 2 H+ [cytosol] + Magnesium [periplasm] ⇌ 2 H+ [periplasm] + Magnesium [cytosol]. Magnesium (Mg+2) transport in/out via proton antiport (periplasm), no gene assigned.
- Magnesium [periplasm] → Magnesium [cytosol]. Magnesium (+2) transport in via diffusion, encoded by corA [SSON_3991].
- ATP [cytosol] + H2O [cytosol] + Magnesium [periplasm] → ADP [cytosol] + H+ [cytosol] + Magnesium [cytosol] + Phosphate [cytosol]. Magnesium (Mg+2) ABC transporter (ubtake, periplasm) (EC 3.6.3.2), encoded by mgtA [SSON_4423].
- ATP [cytosol] + H2O [cytosol] + Molybdate [periplasm] → ADP [cytosol] + H+ [cytosol] + Molybdate [cytosol] + Phosphate [cytosol]. Molybdate transport via ABC system (periplasm) (EC 3.6.3.29), encoded by (modA [SSON_0715] and modB [SSON_0716] and modC [SSON_0717]) or (cysA [SSON_2511] and cysU [SSON_2513] and cysW [SSON_2512] and sbp [SSON_4086]) or (cysA [SSON_2511] and cysP [SSON_2514] and cysU [SSON_2513] and cysW [SSON_2512]).
- Nitrous oxide [periplasm] ⇌ Nitrous oxide [cytosol]. Nitrious oxide transport (diffusion), spontaneous (no gene).
- 3 H+ [periplasm] + 2 Sodium [cytosol] → 3 H+ [cytosol] + 2 Sodium [periplasm]. Sodium proton antiporter (H:NA is 1.5) (periplasm), encoded by nhaB [SSON_1178].
- 2 H+ [periplasm] + Sodium [cytosol] → 2 H+ [cytosol] + Sodium [periplasm]. Sodium proton antiporter (H:NA is 2) (periplasm), encoded by nhaA [SSON_0021].
- H+ [periplasm] + Sodium [cytosol] → H+ [cytosol] + Sodium [periplasm]. Sodium transport out via proton antiport (cytoplasm to periplasm), encoded by mdfA or chaA [SSON_1961].
- O2 [periplasm] ⇌ O2 [cytosol]. O2 transport via diffusion (periplasm), spontaneous (no gene).
- Ammonium [periplasm] ⇌ Ammonium [cytosol]. Ammonia reversible transport (periplasm), encoded by amtB [SSON_0439] (can also be spontaneous).
- H+ [periplasm] + Phosphate [periplasm] ⇌ H+ [cytosol] + Phosphate [cytosol]. Phosphate reversible transport via symport (periplasm), encoded by pitB [SSON_3132].
- ATP [cytosol] + H2O [cytosol] + Phosphate [periplasm] → ADP [cytosol] + H+ [cytosol] + 2 Phosphate [cytosol]. Phosphate transport via ABC system (uptake, periplasm) (EC 3.6.3.27), encoded by pstA [SSON_3908] and pstB [SSON_3909] and pstC [SSON_3907] and pstS [SSON_3906].
- Nitric oxide [periplasm] ⇌ Nitric oxide [cytosol]. NO transport (diffusion), spontaneous (no gene).
- 2 H+ [periplasm] + Selenate [periplasm] → 2 H+ [cytosol] + Selenate [cytosol]. Selenate transport via proton symport (periplasm), encoded by cysA [SSON_2511] and cysP [SSON_2514] and cysU [SSON_2513] and cysW [SSON_2512].
- H+ [periplasm] + Selenite [periplasm] → H+ [cytosol] + Selenite [cytosol]. Selenite transport via proton symport (periplasm), encoded by cysA [SSON_2511] and cysP [SSON_2514] and cysU [SSON_2513] and cysW [SSON_2512].
- 4 Reduced glutathione + 2 H+ + Selenite → Selenodiglutathione + Oxidized glutathione + 3 H2O in the cytosol. Selenate glutathione reductase, no gene assigned.
- Selenodiglutathione + H+ + Nicotinamide adenine dinucleotide phosphate - reduced → Glutathiolselenolate + Reduced glutathione + Nicotinamide adenine dinucleotide phosphate in the cytosol. Selenate glutathione reductase II, no gene assigned.
- Glutathiolselenolate + Nicotinamide adenine dinucleotide phosphate - reduced → Reduced glutathione + Nicotinamide adenine dinucleotide phosphate + Selenide in the cytosol. Selenate glutathione reductase III, no gene assigned.
- Arsenate + 2 Reduced glutathione → Arsenite + Oxidized glutathione + H2O in the cytosol. Arsenate reductase (EC 1.20.4.1), encoded by arsC [SSON_3738] and grxB [SSON_1084].
- Sulfur dioxide [periplasm] ⇌ Sulfur dioxide [cytosol]. SO2 transport via diffusion (periplasm), spontaneous (no gene).
- H+ [periplasm] + Sulfate [periplasm] → H+ [cytosol] + Sulfate [cytosol]. Sulfate transport in via proton symport (periplasm to cytoplasm), encoded by ychM [SSON_1972].
- ATP [cytosol] + H2O [cytosol] + Thiosulfate [periplasm] → ADP [cytosol] + H+ [cytosol] + Phosphate [cytosol] + Thiosulfate [cytosol]. Thiosulfate transport via ABC system (periplasm) (EC 3.6.3.25), encoded by (cysA [SSON_2511] and cysP [SSON_2514] and cysU [SSON_2513] and cysW [SSON_2512]) or (cysA [SSON_2511] and cysU [SSON_2513] and cysW [SSON_2512] and sbp [SSON_4086]).
- ATP [cytosol] + H2O [cytosol] + Tungstate [periplasm] → ADP [cytosol] + H+ [cytosol] + Phosphate [cytosol] + Tungstate [cytosol]. Tungstate transport via ABC system (periplasm) (EC 3.6.3.55), encoded by modA [SSON_0715] and modB [SSON_0716] and modC [SSON_0717].
- ATP [cytosol] + H2O [cytosol] + Sulfate [periplasm] → ADP [cytosol] + H+ [cytosol] + Phosphate [cytosol] + Sulfate [cytosol]. Sulfate transport via ABC system (periplasm) (EC 3.6.3.25), encoded by (cysA [SSON_2511] and cysP [SSON_2514] and cysU [SSON_2513] and cysW [SSON_2512]) or (modA [SSON_0715] and modB [SSON_0716] and modC [SSON_0717]) or (cysA [SSON_2511] and cysU [SSON_2513] and cysW [SSON_2512] and sbp [SSON_4086]).
- ATP [cytosol] + H2O [cytosol] + Salmochelin-S4-Fe-III [periplasm] → ADP [cytosol] + H+ [cytosol] + Phosphate [cytosol] + Salmochelin-S4-Fe-III [cytosol]. Salmochelin S4 Fe III transport via ABC system periplasm, encoded by fepB [SSON_0543] and fepC [SSON_0539] and fepD [SSON_0541] and fepG [SSON_0540].
- Iron (Fe3+) + Salmochelin-S4 → Salmochelin-S4-Fe-III in the extracellular space. Salmochelin S4 Fe III binding spontaneous, spontaneous (no gene).
- Iron (Fe3+) + Salmochelin-S2 → Salmochelin-S2-Fe-III in the extracellular space. Salmochelin s2 Fe III sequestration, spontaneous (no gene).
- ATP [cytosol] + H2O [cytosol] + Salmochelin-S2-Fe-III [periplasm] → ADP [cytosol] + H+ [cytosol] + Phosphate [cytosol] + Salmochelin-S2-Fe-III [cytosol]. Salmochelin s2 Fe III transport via ABC system periplasm, encoded by fepB [SSON_0543] and fepC [SSON_0539] and fepD [SSON_0541] and fepG [SSON_0540].
- ATP [cytosol] + Cadmium [cytosol] + H2O [cytosol] → ADP [cytosol] + Cadmium [periplasm] + H+ [cytosol] + Phosphate [cytosol]. Cadmium (Cd+2) ABC transporter (periplasm) (EC 3.6.3.46, 3.6.3.3), encoded by zntA [SSON_3707].
- Cadmium [periplasm] → Cadmium [cytosol]. Cadmium (+2) transport in via permease (no H+), encoded by ygiE [SSON_3177].
- Cadmium [cytosol] + H+ [periplasm] → Cadmium [periplasm] + H+ [cytosol]. Cadmium (Cd+2) transport out via proton antiport (periplasm), encoded by yiiP [SSON_4084] or ybgR [SSON_0704].
- ATP [cytosol] + Co2+ [cytosol] + H2O [cytosol] → ADP [cytosol] + Co2+ [periplasm] + H+ [cytosol] + Phosphate [cytosol]. Cobalt (Co+2) ABC transporter (periplasm), encoded by zntA [SSON_3707].
- Co2+ [periplasm] → Co2+ [cytosol]. Cobalt transport in via permease (no H+), encoded by ygiE [SSON_3177] or corA [SSON_3991].
- Co2+ [cytosol] + H+ [periplasm] → Co2+ [periplasm] + H+ [cytosol]. Cobalt (Co+2) transport out via proton antiport (periplasm), encoded by ybgR [SSON_0704] or yiiP [SSON_4084].
- ATP [cytosol] + H2O [cytosol] + Potassium [periplasm] → ADP [cytosol] + H+ [cytosol] + Potassium [cytosol] + Phosphate [cytosol]. Potassium ABC transporter (periplasm) (EC 3.6.3.10, 3.6.3.12), encoded by kdpA [SSON_0649] and kdpB [SSON_0648] and kdpC [SSON_0647].
- H+ [periplasm] + Potassium [cytosol] → H+ [cytosol] + Potassium [periplasm]. Potassium transport out via proton antiport (periplasm), encoded by chaA [SSON_1961] or mdfA or kefB [SSON_3481] or kefC [SSON_0055].
- H+ [periplasm] + Potassium [periplasm] → H+ [cytosol] + Potassium [cytosol]. Potassium transport in via proton symport (periplasm), encoded by (sapD [SSON_1849] and trkA [SSON_3430] and trkH [SSON_4022]) or kch [SSON_1930] or kup [SSON_3917].
- H+ [periplasm] + Manganese [cytosol] → H+ [cytosol] + Manganese [periplasm]. Manganese (Mn+2) transport out via proton antiport (periplasm), encoded by yiiP [SSON_4084] or ybgR [SSON_0704].
- Manganese [periplasm] → Manganese [cytosol]. Manganese transport in via permease (no H+), encoded by ygiE [SSON_3177].
- ATP [cytosol] + H2O [cytosol] + Manganese [periplasm] → ADP [cytosol] + H+ [cytosol] + Manganese [cytosol] + Phosphate [cytosol]. Manganese Mn2 transport via ABC system periplasm (EC 3.6.3.35), encoded by sitA [SSON_1750] and sitB [SSON_1751] and sitC [SSON_1752] and sitD [SSON_1753].
- ATP [cytosol] + H2O [cytosol] + Nickel [cytosol] → ADP [cytosol] + H+ [cytosol] + Nickel [periplasm] + Phosphate [cytosol]. Nickle (Ni+2) ABC transporter (periplasm) (EC 3.6.3.24), encoded by zntA [SSON_3707].
- Nickel [periplasm] → Nickel [cytosol]. Nickel (+2) transport in via permease (no H+), encoded by corA [SSON_3991].
- H+ [periplasm] + Nickel [cytosol] → H+ [cytosol] + Nickel [periplasm]. Nickle (Ni+2) transport out via proton antiport (periplasm), encoded by yiiP [SSON_4084] or ybgR [SSON_0704].
- ATP [cytosol] + H2O [cytosol] + Nickel [periplasm] → ADP [cytosol] + H+ [cytosol] + Nickel [cytosol] + Phosphate [cytosol]. Nickel transport via ABC system (uptake, periplasm) (EC 3.6.3.24), encoded by (nikA [SSON_3714] and nikB [SSON_3715] and nikC [SSON_3716] and nikD [SSON_3717] and nikE [SSON_3718]) or mgtA [SSON_4423].
- H+ [periplasm] + Nitrite [periplasm] ⇌ H+ [cytosol] + Nitrite [cytosol]. Nitrite transport in via proton symport, reversible (periplasm), encoded by nirC [SSON_3498] or narK [SSON_1953].
- Nitrite [cytosol] + Nitrate [periplasm] → Nitrite [periplasm] + Nitrate [cytosol]. Nitrate transport in via nitrite antiport (periplasm), encoded by narK [SSON_1953] or narU [SSON_1656].
- ATP [cytosol] + H2O [cytosol] + Zinc [cytosol] → ADP [cytosol] + H+ [cytosol] + Phosphate [cytosol] + Zinc [periplasm]. Zinc (Zn+2) ABC transporter, efflux (periplasm) (EC 3.6.3.5), encoded by zntA [SSON_3707].
- Zinc [periplasm] → Zinc [cytosol]. Zinc transport in via permease (no H+), encoded by ygiE [SSON_3177].
- H+ [periplasm] + Zinc [cytosol] → H+ [cytosol] + Zinc [periplasm]. Zinc (Zn+2) transport out via proton antiport (periplasm), encoded by yiiP [SSON_4084] or ybgR [SSON_0704].
- ATP [cytosol] + H2O [cytosol] + Zinc [periplasm] → ADP [cytosol] + H+ [cytosol] + Phosphate [cytosol] + Zinc [cytosol]. Zinc (Zn+2) transport via ABC system (periplasm) (EC 3.6.3.5), encoded by yebL [SSON_1284] and yebI [SSON_1282] and yebM [SSON_1283].

Genes: ylcB, ylcC, ylcD, ybdE, arsC, grxB, chaA, yrbG, zntA, yiiP, ybgR, yadQ, SSON_1572, ygiE, corA, yacK, ybaR, pspE, fes, ssuD, feoB, SSON_2484, fepB, fepC, fepD, fepG, fecB, fecC, fecD, fecE, fhuB, fhuC, fhuD, tolC, fhuF, kdpA, kdpB, kdpC, sapD, trkA, trkH, kch, kup, mdfA, kefB, kefC, mgtA, modA, modB, modC, cysA, cysU, cysW, sbp, cysP, nhaB, nhaA, amtB, nikA, nikB, nikC, nikD, nikE, pitB, pstA, pstB, pstC, pstS, nirC, narK, narU, ychM, yebL, yebI, yebM, sitA, sitB, sitC, sitD